Polyenephosphatidyl choline (JAN)
KEGG drug D04267
Also called: EPL (TN)

[Properties]
  Component: Mixture of the diglyceride of polyene, linked to the choline ester of phosphoric acid.

[Efficacy]
  Antihyperlipidemic, Cholesterol catabolism enhancer

[Class]
  Hypolipidemic agent
  DG01946  Hypolipidemic agent

[Classification]
  Anatomical Therapeutic Chemical (ATC) classification > A ALIMENTARY TRACT AND METABOLISM > A05 BILE AND LIVER THERAPY > A05B LIVER THERAPY, LIPOTROPICS > A05BA Liver therapy > A05BA10 Phospholipids
  Therapeutic category of drugs in Japan > 2  Agents affecting individual organs > 21  Cardiovascular agents > 218  Hyperlipidemia agents > 2189  Others
  Therapeutic category of drugs in Japan > 3  Agents affecting metabolism > 39  Other agents affecting metabolism > 391  Liver disease agents > 3919  Others
  Classification of Japanese OTC drugs > Agents for circulatory system and blood > 23 Arteriosclerosis drugs (incl. linoleate and lecithin based drugs)
  Risk category of Japanese OTC drugs > Third-class OTC drugs > Inorganic and organic chemicals > Polyenephosphatidyl choline
  Drug groups > Hypolipidemic agent > DG01946  Hypolipidemic agent
  Rx-to-OTC switch list in Japan [br08314.html]

[Comment]
  Therapeutic category: 2189 3919
  ATC code: A05BA10

[Cross-references]
  PubChem: 17398041
